Glycerophospholipid metabolism in Pectobacterium carotovorum subsp. carotovorum (strain PC1)

Class: Membrane lipid metabolism

Member: Glycerol-3-phosphate dehydrogenase [NAD(P)+], gene gpsA (PC1_4081), UniProt C6DIA2, EC 1.1.1.94
  dihydroxyacetone phosphate + NADH + H(+) => sn-glycerol 3-phosphate + NAD(+) [RHEA:11092]
  dihydroxyacetone phosphate + NADPH + H(+) => sn-glycerol 3-phosphate + NADP(+) [RHEA:11096]
  Location: Cytoplasm
  Function: Catalyzes the reduction of the glycolytic intermediate dihydroxyacetone phosphate (DHAP) to sn-glycerol 3-phosphate (G3P), the key precursor for phospholipid synthesis.
  Evidence for the pathway: by sequence model
